# coproporphyrin ferrochelatase
EC 4.99.1.9
Class: Lyases > Other lyases > Sole sub-subclass for lyases that do not belong in the other subclasses
Systematic name: protoheme ferro-lyase (protoporphyrin-forming)
Also called: hemH (gene name)

Reaction
- Fe-coproporphyrin III + 2 H+ = coproporphyrin III + Fe2+

Reactions in KEGG
- Fe-coproporphyrin III + 2 H+ <=> Coproporphyrin III + Fe2+ (R11329)

Substrates
- Fe-coproporphyrin III; H+

Products
- coproporphyrin III; Fe2+

Pathways
- Porphyrin metabolism (map00860)
- Metabolic pathways (map01100)
- Biosynthesis of secondary metabolites (map01110)

Comment
- The enzyme, present in Gram-positive bacteria, participates in heme biosynthesis. It can also catalyse the reaction of EC 4.99.1.1, protoporphyrin IX ferrochelatase, at a much lower level.

Orthologs
- protoporphyrin/coproporphyrin ferrochelatase (hemH, FECH, K01772): human FECH; budding yeast HEM15; Arabidopsis FC2, FC1; E. coli hemH

History
- EC 4.99.1.9 created 2016

References
- Hansson M and Hederstedt L. Purification and characterisation of a water-soluble ferrochelatase from Bacillus subtilis. Eur J Biochem 220:201-8 (1994) PMID:8119288
- Al-Karadaghi S et al. Crystal structure of ferrochelatase: the terminal enzyme in heme biosynthesis. Structure 5:1501-10 (1997) PMID:9384565
- Hansson MD et al. Bacterial ferrochelatase turns human: Tyr13 determines the apparent metal specificity of Bacillus subtilis ferrochelatase. J Biol Inorg Chem 16:235-42 (2011) PMID:21052751
- Dailey HA et al. Noncanonical coproporphyrin-dependent bacterial heme biosynthesis pathway that does not use protoporphyrin. Proc Natl Acad Sci U S A 112:2210-5 (2015) PMID:25646457
